Organism: Homo sapiens
Source: TRRUST v2
Content: regulatory links found by sentence-based text mining and checked by hand

Repressed targets (1):
- CDKN1A (cyclin dependent kinase inhibitor 1A): PMID 19755996

Transcription factor: FOXG1 (forkhead box G1)
